Curated chemical-gene interactions, Comparative Toxicogenomics Database
Organism: Homo sapiens

The compound results in increased expression of mRNA:
- IFI27, IFI6, OAS2 (PMID 16756086)

The compound affects the expression of mRNA:
- IFNAR1 (PMID 16756086)

The compound results in increased expression of protein:
- JAK1 (PMID 16756086)

The compound results in decreased activity of protein:
- KCNH2 (PMID 21158687)

The compound results in decreased expression of mRNA:
- MAP2 (PMID 34748853)

The compound analog results in decreased activity of protein:
- TDP1 (PMID 29248742)

Interactions in context:
- the compound inhibits the reaction [SLC47A1 protein results in increased uptake of 1-Methyl-4-phenylpyridinium] (PMID 22419765)
- the compound inhibits the reaction [SLC47A2 protein results in increased uptake of 1-Methyl-4-phenylpyridinium] (PMID 22419765)
- [the compound co-treated with Ursodeoxycholic Acid co-treated with 7,7'-dimethoxy-(4,4'-bi-1,3-benzodioxole)-5,5'-dicarboxylic acid dimethyl ester] results in increased activity of STAT1 (PMID 15918519)

Effects on cell and tissue processes:
- the compound affects cellular calcium ion homeostasis, in Neurons, Cell Line, Tumor (PMID 34748853)
- [the compound affects cellular calcium ion homeostasis] which results in increased abundance of Calcium, in Neurons, Cell Line, Tumor (PMID 34748853)
- the compound results in decreased cellular metabolic process, in Neurons, Cell Line, Tumor (PMID 34748853)
- the compound results in increased locomotion, in Heel, Toes (PMID 11306774)
- the compound results in increased locomotion, in Leg (PMID 11306774)
- the compound affects reactive oxygen species metabolic process, in Neurons, Cell Line, Tumor (PMID 34748853)
- [the compound affects reactive oxygen species metabolic process] which results in decreased abundance of Reactive Oxygen Species, in Neurons, Cell Line, Tumor (PMID 34748853)

Compound: Amantadine (MeSH D000547)
